Automatic matches of the figure's words to Homo sapiens gene names (unchecked): TNFRSF1B, AKT1, AKT2, AKT3, PIK3CA, PIK3CB, PIK3CD, PIK3CG, PIK3R3, PIK3R4, PIK3R5, PIK3R6, PIK3R1, PIK3R2, GATA4, FEZF2, XK, NLRP1, PCSK1, CASP1, CASP2, CASP4, CASP5, CASP6, CASP8, CASP9, CASP10, CASP12, CASP14, CASP3, CASP7

Caption: Schematic diagram of the consequences of TNFR2‐mediated survival signaling in ccRCC‐CD133+CSCs; selective ligation of TNFR2 mediates the induction of pSTAT3Ser727 through phosphorylation of VEGFR2/PI 3K/Akt/mTORC pathway leading to the survival of CSCs in ccRCC. Pharmacological inhibition of these phosphorylated kinases results in a diminished expression of TNF‐mediated pSTAT3Ser727 formation and causes an increase in cell death. Furthermore, selective ligation of TNFR2 mediates the expression of TNFR2 and its association with pSTAT3Ser727 in mitochondria. The absence of TNFR2/STAT3 causes an increase in cell death triggering change in mitochondrial ultrastructure, translocation of cytochrome c to cytosol, activation of cleaved caspase 3p175, phosphorylation of MLKLSer358, and generation of ROS, which can be blocked by NAC. Cell death is partially inhibited by z‐VAD.fmk, further attenuated by Nec‐1, with an additive effect by a combination of both z‐VAD.fmk and Nec‐1, indicating the dominance of necroptotic cell death pathway
Paper: Tumor necrosis factor receptor‐2 signaling pathways promote survival of cancer stem‐like CD133+ cells in clear cell renal carcinoma. John R. Bradley, et al. FASEB Bioadv. 2020 Feb;2(2):126-144. PMC7003657, F6
Pathway figure: Tumor necrosis factor receptor‐2 signaling pathways promote survival of cancer stem‐like CD133+ cells in clear cell renal carcinoma
